Organism: Aeromonas hydrophila subsp. hydrophila ATCC 7966
Source: RegPrecise 3
Regulator type: Transcription factor
Regulation mode: repressor
Size: 4 genes in 1 operons
Method: comparative genomics reconstruction; positions are relative to the first gene's start codon

Regulated operons:
Operon hutI-hutG2-hutU-hutH
  Site: TTAATTGTATATACAAACTC at -90 (score 4.9)
  hutI (AHA_0377): Imidazolonepropionase (EC 3.5.2.7)
  hutG2 (AHA_0378): Formiminoglutamase (EC 3.5.3.8)
  hutU (AHA_0379): Urocanate hydratase (EC 4.2.1.49)
  hutH (AHA_0380): Histidine ammonia-lyase (EC 4.3.1.3)

Regulon: HutC regulon
Biological process: Histidine utilization
Effector: cis-Urocanic acid
Regulator family: GntR/Others
Regulator locus tag: AHA_0376
Regulog: HutC - Psychromonadaceae/Aeromonadales
